A biochemical reaction

Equation:
Dopamine + Secologanin <=> Deacetylisoipecoside + H2O

Compounds:
  H2O (C00001, H2O)
  Secologanin (C01852, C17H24O10)
  Dopamine (C03758, C8H11NO2)
  Deacetylisoipecoside (C07304, C25H33NO11)

Substrate-product pairs:
  Dopamine / Deacetylisoipecoside (RC01071)
  Secologanin / Deacetylisoipecoside (RC01072)

Pathways:
  Isoquinoline alkaloid biosynthesis (map00950)
  Biosynthesis of secondary metabolites (map01110)

The reaction described above: deacetylisoipecoside dopamine-lyase
KEGG reaction R05750

Enzymes:
  4.3.3.4 Transferred to (EC 3.5.99.15)

Cross-references:
  RHEA: 21759
